Relations of Homo sapiens GCNT4 in Recon X, through Pathway Commons
These relations were computed from reaction records, so a cited paper may support only one of the underlying steps.

GCNT4 catalyses a step that follows the step catalysed by C1GALT1 [PMID 9915862, 10753916, 11677243]; SLC35D2 [PMID 1329093, 9915862, 10393322, 10753916, 15082721, 15607426].
GCNT4 catalyses a step that precedes the step catalysed by A4GNT [PMID 9915862, 10430883, 10753916]; ENTPD4 [PMID 9556635, 9915862, 10393803, 10753916, 10858452]; ST3GAL1 [PMID 7901202, 8027041, 8288606, 8920913, 9915862, 10504389 and 1 more]; ST3GAL2 [PMID 7901202, 8027041, 8288606, 8920913, 9915862, 10504389 and 1 more].
GCNT4 controls consumption of UDP-N-acetyl-alpha-D-glucosamine(2-) [PMID 1329093, 9915862, 10753916]; beta-D-galactosyl-(1->3)-N-acetyl-D-galactosaminyl group [PMID 9915862, 10753916].
GCNT4 controls production of UDP(3-) [PMID 1329093, 9915862, 10753916]; beta-D-galactosyl-1,3-(N-acetyl-beta-D-glucosaminyl-1,6)-N-acetyl-D-galactosaminyl group [PMID 9915862, 10753916].